Pathway: L-arginine biosynthesis
Organism: Prochlorococcus marinus (strain MIT 9313)

Class: Amino-acid biosynthesis

Sub-pathway: L-arginine from L-ornithine and carbamoyl phosphate
Step 1 of 3: Ornithine carbamoyltransferase, gene argF (PMT_0379), UniProt Q7V8G9, EC 2.1.3.3
  carbamoyl phosphate + L-ornithine = L-citrulline + phosphate + H(+) [RHEA:19513]
  Location: Cytoplasm
  Evidence for the pathway: by sequence model
Step 2 of 3: Argininosuccinate synthase, gene argG (PMT_2261), UniProt Q7V3S9, EC 6.3.4.5
  L-citrulline + L-aspartate + ATP = 2-(N(omega)-L-arginino)succinate + AMP + diphosphate + H(+) [RHEA:10932]
  Location: Cytoplasm
  Evidence for the pathway: by sequence model
Step 3 of 3: Argininosuccinate lyase, gene argH (PMT_0013), UniProt Q7TV86, EC 4.3.2.1
  2-(N(omega)-L-arginino)succinate = fumarate + L-arginine [RHEA:24020]
  Location: Cytoplasm
  Evidence for the pathway: by sequence model

Sub-pathway: L-ornithine and N-acetyl-L-glutamate from L-glutamate and N(2)-acetyl-L-ornithine (cyclic)
Step 1 of 1: Arginine biosynthesis bifunctional protein ArgJ, gene argJ (PMT_2135), UniProt Q7V436, EC 2.3.1.35, 2.3.1.1
  N(2)-acetyl-L-ornithine + L-glutamate = N-acetyl-L-glutamate + L-ornithine [RHEA:15349]
  L-glutamate + acetyl-CoA = N-acetyl-L-glutamate + CoA + H(+) [RHEA:24292]
  Location: Cytoplasm
  Evidence for the pathway: by sequence model

Sub-pathway: N(2)-acetyl-L-ornithine from L-glutamate
Step 1 of 4: Arginine biosynthesis bifunctional protein ArgJ, gene argJ (PMT_2135), UniProt Q7V436, EC 2.3.1.35, 2.3.1.1
  N(2)-acetyl-L-ornithine + L-glutamate = N-acetyl-L-glutamate + L-ornithine [RHEA:15349]
  L-glutamate + acetyl-CoA = N-acetyl-L-glutamate + CoA + H(+) [RHEA:24292]
  Location: Cytoplasm
  Evidence for the pathway: by sequence model
Step 2 of 4: Acetylglutamate kinase, gene argB (PMT_1268), UniProt Q7TUU2, EC 2.7.2.8
  N-acetyl-L-glutamate + ATP = N-acetyl-L-glutamyl 5-phosphate + ADP [RHEA:14629]
  Location: Cytoplasm
  Function: Catalyzes the ATP-dependent phosphorylation of N-acetyl-L-glutamate.
  Evidence for the pathway: by sequence model
Step 3 of 4: N-acetyl-gamma-glutamyl-phosphate reductase, gene argC (PMT_0709), UniProt Q7V7N1, EC 1.2.1.38
  N-acetyl-L-glutamate 5-semialdehyde + phosphate + NADP(+) = N-acetyl-L-glutamyl 5-phosphate + NADPH + H(+) [RHEA:21588]
  Location: Cytoplasm
  Evidence for the pathway: by sequence model
Step 4 of 4: Acetylornithine aminotransferase, gene argD (PMT_0331), UniProt Q7V8L1, EC 2.6.1.11
  N(2)-acetyl-L-ornithine + 2-oxoglutarate = N-acetyl-L-glutamate 5-semialdehyde + L-glutamate [RHEA:18049]
  Cofactors: pyridoxal 5'-phosphate
  Location: Cytoplasm
  Evidence for the pathway: by sequence model
